Reaction: 2 O2 + 2 5-Benzyloxy-indole <-> 2 H2O + 5,5'-Dibenzyloxy-indirubin (SABIO-RK)
MetaNetX Reaction: MNXR129433